nickel monoxide
Rattus, Comparative Toxicogenomics Database, MeSH C028007

Effects on cell and tissue processes:
- nickel monoxide results in increased positive regulation of epithelial to mesenchymal transition, in Lung (PMID 33547861)
